MNXR112732: reaction in the MetaNetX namespace

Reaction: GDP (MNXM1103287) + G10842 (MNXM9337) = GDP-D-mannose (MNXM731352) + G10737 (MNXM9253)
Not balanced or not checked.
Compounds:
- GDP (MNXM1103287; keggG:G10620)
- G10842 (MNXM9337; keggG:G10842)
- GDP-D-mannose (MNXM731352; keggG:G10614)
- G10737 (MNXM9253; keggG:G10737)
EC numbers: 2.4.1.-

The same reaction in each source database:
- KEGG R09301: GDP-D-mannose + G10737 <=> GDP + G10842
